Mepyramine theophyllineacetate
KEGG drug D08184
Also called: Mepifiline; Fluidasa (TN)

Properties:
* Formula: C17H23N3O. C9H10N4O4
* Exact mass: 523.2543
* Mol weight: 523.58

Efficacy:
* Antiallergic

Interactions:
* Drug interaction

Class:
* Anti-allergic agent
* DG01557  Histamine receptor antagonist
* DG01482  Histamine receptor H1 antagonist

Classification:
* Anatomical Therapeutic Chemical (ATC) classification > D DERMATOLOGICALS > D04 ANTIPRURITICS, INCL. ANTIHISTAMINES, ANESTHETICS, ETC. > D04A ANTIPRURITICS, INCL. ANTIHISTAMINES, ANESTHETICS, ETC. > D04AA Antihistamines for topical use > D04AA02 Mepyramine
* Anatomical Therapeutic Chemical (ATC) classification > R RESPIRATORY SYSTEM > R03 DRUGS FOR OBSTRUCTIVE AIRWAY DISEASES > R03D OTHER SYSTEMIC DRUGS FOR OBSTRUCTIVE AIRWAY DISEASES > R03DA Xanthines > R03DA12 Mepyramine theophyllinacetate
* Anatomical Therapeutic Chemical (ATC) classification > R RESPIRATORY SYSTEM > R06 ANTIHISTAMINES FOR SYSTEMIC USE > R06A ANTIHISTAMINES FOR SYSTEMIC USE > R06AC Substituted ethylene diamines > R06AC01 Mepyramine
* Drug groups > Anti-allergic agent > DG01557  Histamine receptor antagonist > DG01482  Histamine receptor H1 antagonist > DG00382  Mepyramine

Comment:
* Phenbenzamine derivative
* ATC code: D04AA02 R03DA12 R06AC01
* Chemical structure group: DG00382

Cross-references:
* CAS: 57383-74-1
* PubChem: 96024874
* LigandBox: D08184
* J-GLOBAL: J350.078K
